AK9 (Homo sapiens): relations recorded in Comparative Toxicogenomics Database
Gene-to-gene relations here were derived automatically, often by joining two papers through a shared chemical. They need not mean that one gene acts on the other.

AK9 has its expression controlled by NOG [PMID 27188386]; TGFB1 [PMID 30165855].
AK9 is affected by 17beta-estradiol [PMID 30165855]; 17beta-hydroxy-5alpha-androstan-3-one [PMID 29581250]; FR900359 [PMID 37730182]; Resveratrol [PMID 23557933]; acrylamide [PMID 32763439]; aflatoxin M1 [PMID 30928695]; all-trans-retinoic acid [PMID 33167477]; atrazine [PMID 22378314]; benzo[a]pyrene [PMID 27901495]; cyclosporin A [PMID 20106945, 27989131]; dorsomorphin [PMID 27188386]; ethyl methanesulfonate [PMID 23649840]; iron dichloride [PMID 35984750]; methyl methanesulfonate [PMID 23649840]; methylmercury chloride [PMID 28001369]; nickel atom [PMID 25583101]; paracetamol [PMID 26497421]; silicon dioxide [PMID 25895662]; sodium arsenite [PMID 29301061]; sulforaphane [PMID 31838189]; tanespimycin [PMID 31370342]; valproic acid [PMID 23179753, 24383497, 24935251, 25979313, 26272509, 27188386 and 2 more]; vorinostat [PMID 27188386].